3,4,3',4'-tetrachlorobiphenyl
Oncorhynchus mykiss, Comparative Toxicogenomics Database, MeSH C028451

3,4,3',4'-tetrachlorobiphenyl affects the expression of mRNA alternative form:
- AHR (PMID 16291559)

3,4,3',4'-tetrachlorobiphenyl results in decreased expression of mRNA alternative form:
- AHR (PMID 16291559)

3,4,3',4'-tetrachlorobiphenyl results in increased activity of protein:
- AHR2A (PMID 10448124)

3,4,3',4'-tetrachlorobiphenyl results in increased expression of mRNA:
- CYP1A1 (PMID 16291559)

Interactions in context:
- nonylphenol inhibits the reaction [3,4,3',4'-tetrachlorobiphenyl results in decreased expression of AHR mRNA alternative form] (PMID 16291559)
- nonylphenol inhibits the reaction [3,4,3',4'-tetrachlorobiphenyl results in increased expression of CYP1A1 mRNA] (PMID 16291559)
- 3,4,3',4'-tetrachlorobiphenyl inhibits the reaction [nonylphenol results in increased expression of ESR1 mRNA] (PMID 16291559)
- 3,4,3',4'-tetrachlorobiphenyl inhibits the reaction [nonylphenol results in increased expression of ESR2 mRNA] (PMID 16291559)
- 3,4,3',4'-tetrachlorobiphenyl inhibits the reaction [nonylphenol results in increased expression of FEZ2 mRNA] (PMID 16291559)
